Organism: Homo sapiens

Ligands in cell-cell communication lists:
PTPRZ1 (Receptor-type tyrosine-protein phosphatase zeta): listed by HPMR (via LIANA); most lists have ligand and receptor the other way round

Receptor: PTN
Protein name: Pleiotrophin